Lactic Acid (part 3 of 3)
Homo sapiens, Comparative Toxicogenomics Database, MeSH D019344

- [Iodoacetic Acid results in decreased glycolytic process] which results in decreased secretion of Lactic Acid, in Lung, Cell Line, Tumor (PMID 25086087)
- [Oxamic Acid results in decreased glycolytic process] which results in decreased secretion of Lactic Acid, in Lung, Cell Line, Tumor (PMID 25086087)
- PKM protein alternative form affects the reaction [[DDT affects glycolytic process] which results in increased abundance of Lactic Acid], in HCT116 Cells (PMID 31724279)
- PKM protein alternative form affects the reaction [[DDT affects glycolytic process] which results in increased abundance of Lactic Acid], in Colon, Cell Line, Tumor (PMID 31724279)
- SQSTM1 protein affects the reaction [[arsenite results in increased glycolytic process] which results in increased transport of Lactic Acid], in Mammary Glands, Human, Epithelial Cells, Cell Line, Transformed, Extracellular Fluid (PMID 38485781)
- Lactic Acid results in increased intracellular pH reduction, in THP-1 Cells (PMID 29743441)
- [bisphenol A affects lactate biosynthetic process] which results in increased secretion of Lactic Acid, in Hep G2 Cells (PMID 31121516)
- [2-(4-morpholinyl)-8-phenyl-4H-1-benzopyran-4-one affects lactate metabolic process] which results in decreased abundance of Lactic Acid, in A549 Cells (PMID 35122754)
- [4'-methoxy-1-naphthylfenoterol affects lactate metabolic process] which results in decreased abundance of Lactic Acid, in Breast, Cell Line, Tumor (PMID 28741686)
- [4'-methoxy-1-naphthylfenoterol affects lactate metabolic process] which results in decreased abundance of Lactic Acid, in MCF-7 Cells (PMID 28741686)
- [4'-methoxy-1-naphthylfenoterol affects lactate metabolic process] which results in decreased abundance of Lactic Acid, in Pancreas, Cell Line, Tumor (PMID 28741686)
- [[4-phenyl-5-(4-nitrocinnamoyl)-1,3,4-thiadiazolium-2-phenylamine co-treated with Galactose] affects lactate metabolic process] which results in increased abundance of Lactic Acid, in Hep G2 Cells (PMID 34563518)
- [[4-phenyl-5-(4-nitrocinnamoyl)-1,3,4-thiadiazolium-2-phenylamine co-treated with Glucose] affects lactate metabolic process] which results in increased abundance of Lactic Acid, in Hep G2 Cells (PMID 34563518)
- [[Adenosine Triphosphate co-treated with lipopolysaccharide, Escherichia coli O111 B4] affects lactate metabolic process] which results in increased abundance of Lactic Acid, in THP-1 Cells (PMID 37001609)
- [[Adenosine Triphosphate co-treated with lipopolysaccharide, Escherichia coli O111 B4 co-treated with hydroxysafflor yellow A] affects lactate metabolic process] which results in increased abundance of Lactic Acid, in THP-1 Cells (PMID 37001609)
- [APP protein mutant form affects lactate metabolic process] which results in decreased abundance of Lactic Acid, in Hippocampus (PMID 39172838)
- [Arsenic Trioxide affects lactate metabolic process] which results in decreased abundance of Lactic Acid, in Bone and Bones, Cell Line, Tumor (PMID 38160894)
- Arsenic Trioxide promotes the reaction [[Ascorbic Acid affects lactate metabolic process] which results in decreased abundance of Lactic Acid], in Bone and Bones, Cell Line, Tumor (PMID 38160894)
- [[Arsenic Trioxide results in increased susceptibility to Ascorbic Acid] which affects lactate metabolic process] which results in decreased abundance of Lactic Acid, in Bone and Bones, Cell Line, Tumor (PMID 38160894)
- [Asbestos, Crocidolite affects lactate metabolic process] which results in increased abundance of Lactic Acid, in Bronchi, Epithelial Cells, Cell Line, Transformed (PMID 32006662)
- [Ascorbic Acid affects lactate metabolic process] which results in decreased abundance of Lactic Acid, in Bone and Bones, Cell Line, Tumor (PMID 38160894)
- Ascorbic Acid promotes the reaction [[Arsenic Trioxide affects lactate metabolic process] which results in decreased abundance of Lactic Acid], in Bone and Bones, Cell Line, Tumor (PMID 38160894)
- [[Ascorbic Acid results in increased susceptibility to Arsenic Trioxide] which affects lactate metabolic process] which results in decreased abundance of Lactic Acid, in Bone and Bones, Cell Line, Tumor (PMID 38160894)
- [beta-hexachlorocyclohexane affects lactate metabolic process] which results in increased abundance of Lactic Acid, in Hep G2 Cells (PMID 33207735)
- [beta-hexachlorocyclohexane affects lactate metabolic process] which results in increased abundance of Lactic Acid, in Prostate, Cell Line, Tumor (PMID 33207735)
- [bisphenol AF affects lactate metabolic process] which results in decreased abundance of Lactic Acid, in Hep G2 Cells (PMID 37094511)
- bruceine D affects the reaction [[Oxygen deficiency affects lactate metabolic process] which affects the abundance of Lactic Acid], in Hep G2 Cells, Intracellular Space (PMID 34900531)
- bruceine D affects the reaction [[Oxygen deficiency affects lactate metabolic process] which affects the abundance of Lactic Acid], in Hepatocytes, Cell Line, Tumor, Intracellular Space (PMID 34900531)
- bruceine D affects the reaction [[Oxygen deficiency affects lactate metabolic process] which affects the transport of Lactic Acid], in Hep G2 Cells, Extracellular Fluid (PMID 34900531)
- bruceine D affects the reaction [[Oxygen deficiency affects lactate metabolic process] which affects the transport of Lactic Acid], in Hepatocytes, Cell Line, Tumor, Extracellular Fluid (PMID 34900531)
- [Butyric Acid affects lactate metabolic process] which results in decreased abundance of Lactic Acid, in HCT116 Cells (PMID 39241941)
- [[Cadmium Chloride results in increased abundance of Cadmium] which affects lactate metabolic process] which results in increased export of Lactic Acid, in A549 Cells, Extracellular Fluid (PMID 34481905)
- [[Cadmium Chloride results in increased abundance of Cadmium] which affects lactate metabolic process] which results in increased export of Lactic Acid, in Embryo, Mammalian, Lung, Fibroblasts, Cell Line (PMID 34481905)
- [CALML3-AS1 results in increased lactate metabolic process] which results in increased abundance of Lactic Acid, in Lung, Cell Line, Tumor (PMID 39617259)
- [[CHD8 protein affects the susceptibility to Chlorpyrifos] which affects lactate metabolic process] which affects the abundance of Lactic Acid, in Neural Stem Cells, Cell Line (PMID 34259569)
- [[CHD8 protein affects the susceptibility to O,O-diethyl O-3,5,6-trichloro-2-pyridyl phosphate] which affects lactate metabolic process] which affects the abundance of Lactic Acid, in Neural Stem Cells, Cell Line (PMID 34259569)
- [Citrulline affects lactate metabolic process] which results in increased abundance of Lactic Acid, in A549 Cells (PMID 38770826)
- [Citrulline affects lactate metabolic process] which results in increased abundance of Lactic Acid, in Lung, Cell Line, Tumor (PMID 38770826)
- CTNNBIP1 protein affects the reaction [bruceine D affects the reaction [[Oxygen deficiency affects lactate metabolic process] which affects the abundance of Lactic Acid]], in Hepatocytes, Cell Line, Tumor, Intracellular Space (PMID 34900531)
- CTNNBIP1 protein affects the reaction [bruceine D affects the reaction [[Oxygen deficiency affects lactate metabolic process] which affects the abundance of Lactic Acid]], in Hep G2 Cells, Intracellular Space (PMID 34900531)
- CTNNBIP1 protein affects the reaction [bruceine D affects the reaction [[Oxygen deficiency affects lactate metabolic process] which affects the transport of Lactic Acid]], in Hepatocytes, Cell Line, Tumor, Extracellular Fluid (PMID 34900531)
- CTNNBIP1 protein affects the reaction [bruceine D affects the reaction [[Oxygen deficiency affects lactate metabolic process] which affects the transport of Lactic Acid]], in Hep G2 Cells, Extracellular Fluid (PMID 34900531)
- Deoxyglucose inhibits the reaction [[CALML3-AS1 results in increased lactate metabolic process] which results in increased abundance of Lactic Acid], in Lung, Cell Line, Tumor (PMID 39617259)
- Deoxyglucose inhibits the reaction [[G3BP1 protein affects lactate metabolic process] which results in increased abundance of Lactic Acid], in Tongue, Epithelial Cells, Cell Line, Tumor (PMID 35945655)
- [Deoxyglucose results in decreased lactate metabolic process] which results in decreased abundance of Lactic Acid, in Lung, Cell Line, Tumor (PMID 39617259)
- [Fenbendazole affects lactate metabolic process] which results in decreased abundance of Lactic Acid, in HeLa Cells (PMID 35569513)
- [Fenbendazole analog affects lactate metabolic process] which results in decreased abundance of Lactic Acid, in HeLa Cells (PMID 35569513)
- [fosbretabulin analog affects lactate metabolic process] which results in decreased abundance of Lactic Acid, in A549 Cells (PMID 35122754)
- [FV-429 compound affects lactate metabolic process] which results in decreased abundance of Lactic Acid, in Prostate, Cell Line, Tumor (PMID 32619556)
- [G3BP1 protein affects lactate metabolic process] which results in increased abundance of Lactic Acid, in Tongue, Epithelial Cells, Cell Line, Tumor (PMID 35945655)
- G3BP1 protein inhibits the reaction [[Quercetin affects lactate metabolic process] which results in decreased abundance of Lactic Acid], in Tongue, Epithelial Cells, Cell Line, Tumor (PMID 35945655)
- HMGA2 protein affects the reaction [[[Cadmium Chloride results in increased abundance of Cadmium] which affects lactate metabolic process] which results in increased export of Lactic Acid], in A549 Cells, Extracellular Fluid (PMID 34481905)
- HMGA2 protein affects the reaction [[[Cadmium Chloride results in increased abundance of Cadmium] which affects lactate metabolic process] which results in increased export of Lactic Acid], in Embryo, Mammalian, Lung, Fibroblasts, Cell Line (PMID 34481905)
- LDHA protein inhibits the reaction [[Matrines affects lactate metabolic process] which results in decreased abundance of Lactic Acid], in Hepatocytes, Cell Line, Tumor (PMID 37994612)
- LIMS1 mRNA alternative form inhibits the reaction [[Matrines affects lactate metabolic process] which results in decreased abundance of Lactic Acid], in Hepatocytes, Cell Line, Tumor (PMID 37994612)
- [macrosphelide A affects lactate metabolic process] which results in decreased abundance of Lactic Acid, in Hep G2 Cells (PMID 34681284)
- [Matrines affects lactate metabolic process] which results in decreased abundance of Lactic Acid, in Hepatocytes, Cell Line, Tumor (PMID 37994612)
- [mono-(2-ethylhexyl)phthalate affects lactate metabolic process] which results in decreased abundance of Lactic Acid, in Adipocytes, Intracellular Space (PMID 22017230)
- [Niclosamide affects lactate metabolic process] which results in decreased abundance of Lactic Acid, in Neurons, Cell Line, Transformed, Intracellular Space (PMID 36318118)
- [nimbolide affects lactate metabolic process] which results in decreased abundance of Lactic Acid, in T-Lymphocytes, Cell Line, Tumor, Extracellular Fluid (PMID 33274819)
- [Oxygen deficiency affects lactate metabolic process] which affects the abundance of Lactic Acid, in Hep G2 Cells, Intracellular Space (PMID 34900531)
- [Oxygen deficiency affects lactate metabolic process] which affects the abundance of Lactic Acid, in Hepatocytes, Cell Line, Tumor, Intracellular Space (PMID 34900531)
- [Oxygen deficiency affects lactate metabolic process] which affects the transport of Lactic Acid, in Hep G2 Cells, Extracellular Fluid (PMID 34900531)
- [Oxygen deficiency affects lactate metabolic process] which affects the transport of Lactic Acid, in Hepatocytes, Cell Line, Tumor, Extracellular Fluid (PMID 34900531)
- [Penfluridol affects lactate metabolic process] which results in decreased abundance of Lactic Acid, in Esophagus, Cell Line, Tumor (PMID 35530161)
- PF-06840003 inhibits the reaction [[APP protein mutant form affects lactate metabolic process] which results in decreased abundance of Lactic Acid], in Hippocampus (PMID 39172838)
- PFKL protein affects the reaction [[Penfluridol affects lactate metabolic process] which results in decreased abundance of Lactic Acid], in Esophagus, Cell Line, Tumor (PMID 35530161)
- [[Plasticizers co-treated with Cosmetics co-treated with Flame Retardants co-treated with perfluorooctanoic acid co-treated with Phytoestrogens] affects lactate metabolic process] which affects the abundance of Lactic Acid, in MCF-7 Cells (PMID 33325755)
- [[potassium chromate(VI) results in increased abundance of Chromates] which affects lactate metabolic process] which results in increased abundance of Lactic Acid, in Bronchi, Epithelial Cells, Cell Line, Transformed (PMID 32006662)
- [Propofol affects lactate metabolic process] which results in increased abundance of Lactic Acid, in Ovary, Cell Line, Tumor (PMID 36207479)
- [Quercetin affects lactate metabolic process] which results in decreased abundance of Lactic Acid, in Tongue, Epithelial Cells, Cell Line, Tumor (PMID 35945655)
- RAB3C protein affects the reaction [[Citrulline affects lactate metabolic process] which results in increased abundance of Lactic Acid], in A549 Cells (PMID 38770826)
- RAB3C protein affects the reaction [[Citrulline affects lactate metabolic process] which results in increased abundance of Lactic Acid], in Lung, Cell Line, Tumor (PMID 38770826)
- [Radon affects lactate metabolic process] which results in increased abundance of Lactic Acid, in Lung, Cell Line, Intracellular Space (PMID 32198912)
- Rotenone promotes the reaction [[Asbestos, Crocidolite affects lactate metabolic process] which results in increased abundance of Lactic Acid], in Bronchi, Epithelial Cells, Cell Line, Transformed (PMID 32006662)
- Rotenone promotes the reaction [[[potassium chromate(VI) results in increased abundance of Chromates] which affects lactate metabolic process] which results in increased abundance of Lactic Acid], in Bronchi, Epithelial Cells, Cell Line, Transformed (PMID 32006662)
- Rotenone promotes the reaction [[[sodium arsenite results in increased abundance of Arsenic] which affects lactate metabolic process] which results in increased abundance of Lactic Acid], in Bronchi, Epithelial Cells, Cell Line, Transformed (PMID 32006662)
- [Sevoflurane affects lactate metabolic process] which results in increased abundance of Lactic Acid, in Ovary, Cell Line, Tumor (PMID 36207479)
- [Silybin affects lactate metabolic process] which results in decreased abundance of Lactic Acid, in Hep G2 Cells, Extracellular Fluid (PMID 34053323)
- [Silybin affects lactate metabolic process] which results in decreased abundance of Lactic Acid, in Hepatocytes, Cell Line, Tumor, Extracellular Fluid (PMID 34053323)
- SIRT4 protein affects the reaction [[Butyric Acid affects lactate metabolic process] which results in decreased abundance of Lactic Acid], in HCT116 Cells (PMID 39241941)
- [SND1 protein affects lactate metabolic process] which results in decreased abundance of Lactic Acid, in Hep G2 Cells (PMID 37927237)
- [SNHG1 protein affects lactate metabolic process] which results in decreased abundance of Lactic Acid, in Hep G2 Cells (PMID 37927237)
- [[sodium arsenite results in increased abundance of Arsenic] which affects lactate metabolic process] which results in increased abundance of Lactic Acid, in Bronchi, Epithelial Cells, Cell Line, Transformed (PMID 32006662)
- YWHAZ protein affects the reaction [[G3BP1 protein affects lactate metabolic process] which results in increased abundance of Lactic Acid], in Tongue, Epithelial Cells, Cell Line, Tumor (PMID 35945655)
- [arsenic disulfide affects lactate transport] which results in decreased import of Lactic Acid, in Blood, Cell Line, Tumor (PMID 39788167)
- [bisphenol A affects lactate transport] which results in increased export of Lactic Acid, in Ovary, Cell Line, Tumor (PMID 37080528)
- [[Cadmium Chloride results in increased abundance of Cadmium] which results in increased lactate transport] which results in increased secretion of Lactic Acid, in A549 Cells (PMID 39427783)
- [Cyclosporine affects lactate transport] which results in increased export of Lactic Acid, in Brain, Endothelial Cells, Cells, Cultured (PMID 33631201)
- PHGDH protein affects the reaction [[[Cadmium Chloride results in increased abundance of Cadmium] which results in increased lactate transport] which results in increased secretion of Lactic Acid], in A549 Cells (PMID 39427783)
- STAT3 protein inhibits the reaction [[arsenic disulfide affects lactate transport] which results in decreased import of Lactic Acid], in Blood, Cell Line, Tumor (PMID 39788167)
- [brequinar results in increased lactic acid secretion] which results in increased secretion of Lactic Acid, in Kidney Tubules, Proximal, Cell Line, Transformed (PMID 39900124)
- [chromium hexavalent ion affects lactic acid secretion] which results in increased secretion of Lactic Acid, in A549 Cells, Extracellular Fluid (PMID 38992767)
- [MPC1 protein affects lactic acid secretion] which results in decreased secretion of Lactic Acid, in A549 Cells, Extracellular Fluid (PMID 38992767)
- MPC1 protein inhibits the reaction [[chromium hexavalent ion affects lactic acid secretion] which results in increased secretion of Lactic Acid], in A549 Cells, Extracellular Fluid (PMID 38992767)
- evodiamine inhibits the reaction [Lactic Acid results in decreased lipid droplet formation], in Prostate, Cell Line, Tumor (PMID 37611839)
- Lactic Acid results in decreased lipid droplet formation, in Prostate, Cell Line, Tumor (PMID 37611839)
- Lactic Acid affects monocarboxylic acid transport, in Caco-2 Cells (PMID 28552774)
- [[Carmustine results in increased susceptibility to bromopyruvate] which results in increased negative regulation of glycolytic process] which results in decreased abundance of Lactic Acid, in Neuroglia, Cell Line, Tumor (PMID 32109525)
- [[Melatonin co-treated with ortho-topolin riboside] affects organic acid metabolic process] which results in decreased abundance of Lactic Acid, in A549 Cells (PMID 38325522)
- [[Melatonin co-treated with ortho-topolin riboside] affects organic acid metabolic process] which results in decreased abundance of Lactic Acid, in Lung, Cell Line, Tumor (PMID 38325522)
- [ortho-topolin riboside affects organic acid metabolic process] which results in decreased abundance of Lactic Acid, in A549 Cells (PMID 35066937, 38325522)
- [ortho-topolin riboside affects organic acid metabolic process] which results in decreased abundance of Lactic Acid, in Lung, Cell Line, Tumor (PMID 35066937, 38325522)
- [ortho-topolin riboside affects organic acid metabolic process] which results in decreased abundance of Lactic Acid, in Lung, Cell Line (PMID 35066937)
- [ortho-topolin riboside affects organic acid metabolic process] which results in increased abundance of Lactic Acid, in A549 Cells (PMID 35066937)
- [kaempferol results in decreased positive regulation of glucose import] which results in decreased uptake of Lactic Acid, in MCF-7 Cells (PMID 25719685)
- ATF4 protein promotes the reaction [[Potassium Dichromate results in increased positive regulation of glycolytic process] which results in increased abundance of Lactic Acid], in A549 Cells (PMID 32569804)
- [bromopyruvate results in decreased positive regulation of glycolytic process] which results in decreased chemical synthesis of Lactic Acid, in HL-60 Cells (PMID 24307199)
- [ochratoxin A results in increased positive regulation of glycolytic process] which results in increased abundance of Lactic Acid, in Gastric Mucosa, Cell Line, Transformed (PMID 32835834)
- [Potassium Dichromate results in increased positive regulation of glycolytic process] which results in increased abundance of Lactic Acid, in A549 Cells (PMID 32569804)
- Lactic Acid inhibits the reaction [Dinitrochlorobenzene results in increased positive regulation of p38MAPK cascade], in THP-1 Cells (PMID 29743441)
- Lactic Acid results in increased prostaglandin secretion, in Keratinocytes, Extracellular Space (PMID 30851411)
- [Lactic Acid results in increased prostaglandin secretion] which results in increased secretion of Dinoprostone, in Keratinocytes, Extracellular Space (PMID 30851411)
- evodiamine inhibits the reaction [[Lactic Acid results in decreased reactive oxygen species metabolic process] which results in decreased abundance of Reactive Oxygen Species], in Prostate, Cell Line, Tumor, Intracellular Space (PMID 37611839)
- Lactic Acid results in decreased reactive oxygen species metabolic process, in Prostate, Cell Line, Tumor (PMID 37611839)
- [Lactic Acid results in decreased reactive oxygen species metabolic process] which results in decreased abundance of Reactive Oxygen Species, in Prostate, Cell Line, Tumor, Intracellular Space (PMID 37611839)
- [ochratoxin A affects regulation of cellular metabolic process] which results in increased abundance of Lactic Acid, in Kidney Tubules, Proximal, Cell Line (PMID 30559759)
- [potassium bromate affects regulation of cellular metabolic process] which results in increased abundance of Lactic Acid, in Kidney Tubules, Proximal, Cell Line (PMID 30559759)
